Wtap (MGI:MGI:1926395)
Organism: Mus musculus
Type: Gene Ontology causal activity model

Other statements:
- Wtap (located in nucleoplasm) [PMID 11001926]
- Wtap (located in nucleus) [PMID 14681305]